Pentose and glucuronate interconversion in Xanthomonas oryzae pv. oryzae (strain MAFF 311018)

Class: Carbohydrate metabolism

Member: Uronate isomerase, gene uxaC (XOO4170), UniProt Q2NXQ2, EC 5.3.1.12
  D-glucuronate = D-fructuronate [RHEA:13049]
  aldehydo-D-galacturonate = keto-D-tagaturonate [RHEA:27702]
  Evidence for the pathway: by sequence model
